Reaction: Reduced glutathione + p-Hydroxyphenylglyoxal <-> p-Hydroxy-S-mandelylglutathione (SABIO-RK)

Rattus norvegicus: lactoylglutathione lyase (EC 4.4.1.5), Glo1 (Q6P7Q4). Source: Purification and kinetic study of glyoxalase-I from rat liver, erythrocytes, brain and kidney (PMID 953039).
  - Reduced glutathione + p-Hydroxyphenylglyoxal => p-Hydroxy-S-mandelylglutathione; tissue erythrocyte; rate law Michaelis-Menten; pH 7, 25 °C; Km(p-Hydroxyphenylglyoxal) 3e-05 M, Vmax 0.0161 mol s^-1 g^-1, concentration(p-Hydroxyphenylglyoxal) 0 to 0.003 M, concentration(Reduced glutathione) 0.003 M
  - Reduced glutathione + p-Hydroxyphenylglyoxal => p-Hydroxy-S-mandelylglutathione; tissue liver; rate law Michaelis-Menten; Vmax 0.00655 mol s^-1 g^-1, concentration(p-Hydroxyphenylglyoxal) 0 to 0.003 M, Km(p-Hydroxyphenylglyoxal) 3e-05 M, concentration(Reduced glutathione) 0.003 M